MNXR147565: 20alpha-Hydroxy-4-pregnen-3-one:NADP+ 20-oxidoreductase

Reaction: NADP(+) + 20alpha-Hydroxyprogesterone = progesterone + NADPH
Not balanced or not checked.
Compounds:
- NADP(+) (MNXM5; chebi:58349), C21H25N7O17P3, charge -3, SMILES NC(=O)C1=CC=C[N+]([C@@H]2O[C@H](COP(=O)([O-])OP(=O)([O-])OC[C@H]3O[C@@H](N4C=NC5=C4N=CN=C5N)[C@H](OP(=O)([O-])[O-])[C@@H]3O)[C@@H](O)[C@H]2O)=C1
- 20alpha-Hydroxyprogesterone (MNXM730817; seedM:cpd02499)
- progesterone (MNXM730474; chebi:17026), C21H30O2, charge 0, SMILES CC(=O)[C@H]1CC[C@H]2[C@@H]3CCC4=CC(=O)CC[C@]4(C)[C@H]3CC[C@]12C
- NADPH (MNXM738702; chebi:57783), C21H26N7O17P3, charge -4, SMILES NC(=O)C1=CN([C@@H]2O[C@H](COP(=O)([O-])OP(=O)([O-])OC[C@H]3O[C@@H](N4C=NC5=C4N=CN=C5N)[C@H](OP(=O)([O-])[O-])[C@@H]3O)[C@@H](O)[C@H]2O)C=CC1
EC numbers: 1.1.1.149 (20alpha-hydroxysteroid dehydrogenase)

The same reaction in each source database:
- ModelSEED rxn01584 (20alpha-Hydroxy-4-pregnen-3-one:NADP+ 20-oxidoreductase; R02209): NADPH + H+ + Progesterone = NADP + 20alpha-Hydroxyprogesterone
